oligopeptidase A
EC 3.4.24.70
Class: Hydrolases > Acting on peptide bonds (peptidases) > Metalloendopeptidases
Also called: 68000-M signalpeptide hydrolase

[Reaction]
Hydrolysis of oligopeptides, with broad specificity. Gly or Ala commonly occur as P1 or P1' residues, but more distant residues are also important, as is shown by the fact that Z-Gly-Pro-Gly!Gly-Pro-Ala is cleaved, but not Z-(Gly)5 [4]

[Comment]
Known from Escherichia coli and Salmonella typhimurium. A zinc metallopeptidase, in peptidase family M3 (thimet oligopeptidase family), but differs from thimet oligopeptidase in lack of thiol-activation

[Orthologs]
oligopeptidase A (prlC, K01414): Arabidopsis AT5G10540, AT5G65620; E. coli prlC

[History]
EC 3.4.24.70 created 1996

[References]
Novak P and Dev IK. Degradation of a signal peptide by protease IV and oligopeptidase A. J Bacteriol 170:5067-75 (1988) PMID:3053642
Conlin CA et al. Oligopeptidase A is required for normal phage P22 development. J Bacteriol 174:5869-80 (1992) PMID:1522065
Conlin CA et al. Escherichia coli prlC encodes an endopeptidase and is homologous to the Salmonella typhimurium opdA gene. J Bacteriol 174:5881-7 (1992) PMID:1325967
Conlin CA and Miller CG. Dipeptidyl carboxypeptidase and oligopeptidase A from Escherichia coli and Salmonella typhimurium. Methods Enzymol 248:567-79 (1995) PMID:7674945
